# PdxQ regulon

Organism: Streptomyces coelicolor A3(2)
Source: RegPrecise 3
Regulator type: Transcription factor
Size: 2 genes in 2 operons
Method: comparative genomics reconstruction; positions are relative to the first gene's start codon

Regulated operons:
- pdxQ. Site: AGCGCTACTCT-(15)-AGCGTAGCAGC at -55 (score 7.9). Genes: pdxQ (SCO1587): Transcriptional regulator, GntR/MocR family.
- PF00892. Site: GCTGCTACGCT-(15)-AGAGTAGCGCT at -16 (score 7.9). Genes: PF00892 (SCO1588): Permease of the drug/metabolite transporter (DMT) superfamily.

Biological process: Pyridoxine/pyridoxal homeostasis; Metabolite transport
Effector: Pyridoxal-5-phosphate
Regulator family: GntR/MocR
Regulator locus tag: SCO1587
Regulog: PdxQ - Streptomycetaceae
